MNXR167370: reaction in the MetaNetX namespace

Reaction: (9Z)-hexadecenoyl-CoA + a 1-acyl-sn-glycero-3-phospho-L-serine = 1-acyl-2-(9Z)-hexadecenoyl-sn-glycero-3-phosphoserine + CoA
Not balanced or not checked.
Compounds:
- (9Z)-hexadecenoyl-CoA (MNXM1364251; chebi:61540), C37H60N7O17P3S, charge -4, SMILES CCCCCC/C=C\CCCCCCCC(=O)SCCNC(=O)CCNC(=O)[C@H](O)C(C)(C)COP(=O)([O-])OP(=O)([O-])OC[C@H]1O[C@@H](N2C=NC3=C2N=CN=C3N)[C@H](O)[C@@H]1OP(=O)([O-])[O-]
- a 1-acyl-sn-glycero-3-phospho-L-serine (MNXM733045; chebi:64379), C7H12NO9P*, charge -1, SMILES [*]C(=O)OC[C@@H](O)COP(=O)([O-])OC[C@H]([NH3+])C(=O)[O-]
- 1-acyl-2-(9Z)-hexadecenoyl-sn-glycero-3-phosphoserine (MNXM150005; chebi:75241), C23H40NO10P*, charge -1, SMILES [*]C(=O)OC[C@H](COP(=O)([O-])OC[C@H]([NH3+])C(=O)[O-])OC(=O)CCCCCCC/C=C\CCCCCC
- CoA (MNXM727276; chebi:57287), C21H32N7O16P3S, charge -4, SMILES CC(C)(COP(=O)([O-])OP(=O)([O-])OC[C@H]1O[C@@H](N2C=NC3=C2N=CN=C3N)[C@H](O)[C@@H]1OP(=O)([O-])[O-])[C@@H](O)C(=O)NCCC(=O)NCCS

The same reaction in each source database:
- Rhea 37739: a 1-acyl-sn-glycero-3-phospho-L-serine + (9Z)-hexadecenoyl-CoA = 1-acyl-2-(9Z)-hexadecenoyl-sn-glycero-3-phosphoserine + CoA
